Caption: Graphical representation and equations for a model with one ligand that forms complexes with one type I and one type II receptor. Receptors are present in two main compartments: the plasma membrane (receptors at the cell surface) and the endosomes (internalized receptors). Receptors and ligand-receptor complexes traffic between these two compartments by internalization and recycling. Only internalized ligand-bound receptors have kinase activity. Active receptors can also be internalized in a degradation pathway (right). In addition, receptors in the plasma membrane can undergo constitutive degradation, independently of whether they are ligand-bound (left). A supply of new receptors is constantly produced by gene expression.The concentration of the ligand is denoted by [ l ]; the numbers of type I and II receptor and ligand-receptor complexes in the plasma membrane, by [RI], [RII], and [l RIRII], respectively; and the numbers of internalized type I and II receptor and ligand-receptor complexes by [RI], [RII], and [l RIRII], respectively. (Note that type II receptors are not shown in the graphical representation.) kα is the rate constant of ligand-receptor complex formation; pRI and pRII are the rates of receptor production; ki, kr, kcd, and klid are the internalization, recycling, constitutive degradation, and ligand-induced degradation rate constants; α is the fraction of active receptors that are recycled back to the plasma membrane and can interact again with the ligand.The signaling activity of the pathway is assumed to be proportional to the number of internalized ligand-receptor complexes, [lRIRII]. This assumption is based on the observations that R-Smad proteins become rapidly dephosphorylated after inhibition of the receptor kinase activity and that nuclear Smad localization closely follows Smad phosphorylation [].
Paper: Signal Processing in the TGF-β Superfamily Ligand-Receptor Network. Jose M. G Vilar, et al. PLoS Comput Biol. 2006 Jan;2(1):e3. PMC1356091, F4
Pathway figure: Signal Processing in the TGFB Superfamily Ligand-Receptor Network
